Pathway figure: Adaptor Protein Myeloid Differentiation 88 (MyD88) in Post-Subarachnoid Hemorrhage Inflammation: A Systematic Review
Paper: Role of Adaptor Protein Myeloid Differentiation 88 (MyD88) in Post-Subarachnoid Hemorrhage Inflammation: A Systematic Review. Hammad Ahmed, et al. Int J Mol Sci. 2021 Apr;22(8):4185. PMC8073517, F1
Candidate Homo sapiens genes, from OCR of the figure and alias matching: MYD88, TRAF6, TIRAP, IRF3
Candidate Mus musculus genes, from OCR of the figure and alias matching: Tlr3, Myd88, Traf6, Tirap, Tlr4, Mapk3, Irf3

Caption: Activation of toll-like receptor 4 (TLR4) via various damage-associated molecular pattern molecules (DAMPs) to initiate downstream signaling of the receptor after subarachnoid hemorrhage (SAH). Myleoid Diffrentiation 88 (MyD88) can be inhibited by the small molecular inhibitor, melatonin, fluoxetine and various flavonoids. TNF Receptor associated factor 6 (TRAF6) can be inhibited by the Resveratrol, whereas Desatanib targets the mitogen-activated protein kinase 3 (MAPK 3) pathway. TLR4 pathway is associated with neuronal inflammation, apoptosis and activation of pro-inflammatory cytokines.
